# AfrR - Rhizobiales

Organism: Rhizobiales
Source: RegPrecise 3
Regulator type: Transcription factor
Regulation mode: repressor
Genomes: Mesorhizobium loti MAFF303099 (14 genes); Rhizobium sp. NGR234 (6 genes); Brucella melitensis 16M (12 genes); Rhizobium leguminosarum bv. viciae 3841 (12 genes); Sinorhizobium meliloti 1021 (12 genes); Rhizobium etli CFN 42 (12 genes)
Most common sites: AATTTAGATCGTTCCAAATT, AAATTGGAACGTTCCAATTA, TAATTGGAACGTTCCAATTT, AATTTGGAACGATCTAAATT, TAAATGGAACGTTCCAATAA, GGATTAGAACGTTCCAATAG

Regulated gene orthologs, most conserved first:
- afrR (Transcriptional regulator for 1,5-Anhydro-d-Fructose utilization, LacI family): 6 of 6 genomes (mlr3045, NGR_c33000, BMEI0019, RL1820, SMc04401, RHE_CH01719)
- ydiF (putative CoA-transferase): 6 of 6 genomes (mlr3047, NGR_c33020, BMEI0021, RL1821, SMc04399, RHE_CH01720)
- crt (putative enoyl-CoA hydratase): 6 of 6 genomes (mlr3048, NGR_c33030, BMEI0022, RL1822, SMc04398, RHE_CH01721)
- aldh (putative aldehyde dehydrogenase): 6 of 6 genomes (mlr3049, NGR_c33040, BMEI0024, RL1823, SMc04397, RHE_CH01722)
- afr (1,5-anhydro-D-fructose reductase EC=1.1.1.292): 4 of 6 genomes (mlr3046, NGR_c33010, BMEI0020, SMc04400)
- PF06187 (Protein of unknown function DUF993): 4 of 6 genomes (mll3044, NGR_c32990, BMEI0018, SMc04402)
- fabG (putative oxidoreductase): 3 of 6 genomes (mlr3057, BMEI0026, SMc04391)

Biological process: 1,5-Anhydro-d-Fructose utilization
Regulator family: LacI
